OHyW-58-tRNAPhe (cpd37174) in ModelSEED biochemistry

formula C19H25N6O14P2R2, charge -1; SMILES *OP(=O)([O-])OC[C@H]1O[C@@H](n2cnc3c(=O)n4c(CC(O)[C@H]([NH3+])C(=O)OC)c(C)nc4n(C)c32)[C@H](O)[C@@H]1OP(=O)([O-])O*

Synonyms: 7-[4-methoxy-(2-hydroxy-3-amino-3-carboxypropyl)]-wyosine37 in tRNAPhe; OHyW-58 in tRNAPhe

MetaCyc OHyW-58-tRNAPhe

Formed in:
- S-Adenosyl-L-methionine + OHyWstar-tRNA <=> S-Adenosyl-homocysteine + OHyW-58-tRNAPhe (rxn46390)
Consumed in:
- CO2 + S-Adenosyl-L-methionine + OHyW-58-tRNAPhe <=> S-Adenosyl-homocysteine + 2 H+ + OHyW-tRNAPhe (rxn40742)